4-(5-benzo(1,3)dioxol-5-yl-4-pyridin-2-yl-1H-imidazol-2-yl)benzamide (part 59 of 119)
Homo sapiens, Comparative Toxicogenomics Database, MeSH C459179

- [NOG protein co-treated with Valproic Acid co-treated with dorsomorphin co-treated with 4-(5-benzo(1,3)dioxol-5-yl-4-pyridin-2-yl-1H-imidazol-2-yl)benzamide] results in increased expression of LDB2 mRNA (PMID 27188386)
- [NOG protein co-treated with Vorinostat co-treated with dorsomorphin co-treated with 4-(5-benzo(1,3)dioxol-5-yl-4-pyridin-2-yl-1H-imidazol-2-yl)benzamide] results in increased expression of LDB2 mRNA (PMID 27188386)
- [NOG protein co-treated with Phenylmercuric Acetate co-treated with dorsomorphin co-treated with 4-(5-benzo(1,3)dioxol-5-yl-4-pyridin-2-yl-1H-imidazol-2-yl)benzamide] results in decreased expression of LDHA mRNA (PMID 27188386)
- [NOG protein co-treated with trichostatin A co-treated with dorsomorphin co-treated with 4-(5-benzo(1,3)dioxol-5-yl-4-pyridin-2-yl-1H-imidazol-2-yl)benzamide] results in increased expression of LDHA mRNA (PMID 27188386)
- [NOG protein co-treated with Valproic Acid co-treated with dorsomorphin co-treated with 4-(5-benzo(1,3)dioxol-5-yl-4-pyridin-2-yl-1H-imidazol-2-yl)benzamide] results in increased expression of LDHA mRNA (PMID 27188386)
- [NOG protein co-treated with entinostat co-treated with dorsomorphin co-treated with 4-(5-benzo(1,3)dioxol-5-yl-4-pyridin-2-yl-1H-imidazol-2-yl)benzamide] results in increased expression of LDHD mRNA (PMID 27188386)
- [NOG protein co-treated with Panobinostat co-treated with dorsomorphin co-treated with 4-(5-benzo(1,3)dioxol-5-yl-4-pyridin-2-yl-1H-imidazol-2-yl)benzamide] results in increased expression of LDHD mRNA (PMID 27188386)
- [NOG protein co-treated with Phenylmercuric Acetate co-treated with dorsomorphin co-treated with 4-(5-benzo(1,3)dioxol-5-yl-4-pyridin-2-yl-1H-imidazol-2-yl)benzamide] results in decreased expression of LDLR mRNA (PMID 27188386)
- [NOG protein co-treated with Phenylmercuric Acetate co-treated with dorsomorphin co-treated with 4-(5-benzo(1,3)dioxol-5-yl-4-pyridin-2-yl-1H-imidazol-2-yl)benzamide] results in decreased expression of LDLRAD3 mRNA (PMID 27188386)
- [NOG protein co-treated with trichostatin A co-treated with dorsomorphin co-treated with 4-(5-benzo(1,3)dioxol-5-yl-4-pyridin-2-yl-1H-imidazol-2-yl)benzamide] results in decreased expression of LDLRAD3 mRNA (PMID 27188386)
- [NOG protein co-treated with Valproic Acid co-treated with dorsomorphin co-treated with 4-(5-benzo(1,3)dioxol-5-yl-4-pyridin-2-yl-1H-imidazol-2-yl)benzamide] results in decreased expression of LDLRAD3 mRNA (PMID 27188386)
- [NOG protein co-treated with entinostat co-treated with dorsomorphin co-treated with 4-(5-benzo(1,3)dioxol-5-yl-4-pyridin-2-yl-1H-imidazol-2-yl)benzamide] results in increased expression of LDLRAP1 mRNA (PMID 27188386)
- [NOG protein co-treated with trichostatin A co-treated with dorsomorphin co-treated with 4-(5-benzo(1,3)dioxol-5-yl-4-pyridin-2-yl-1H-imidazol-2-yl)benzamide] results in increased expression of LDLRAP1 mRNA (PMID 27188386)
- [NOG protein co-treated with Valproic Acid co-treated with dorsomorphin co-treated with 4-(5-benzo(1,3)dioxol-5-yl-4-pyridin-2-yl-1H-imidazol-2-yl)benzamide] results in increased expression of LDLRAP1 mRNA (PMID 27188386)
- [NOG protein co-treated with trichostatin A co-treated with dorsomorphin co-treated with 4-(5-benzo(1,3)dioxol-5-yl-4-pyridin-2-yl-1H-imidazol-2-yl)benzamide] results in increased expression of LEF1 mRNA (PMID 27188386)
- [NOG protein co-treated with entinostat co-treated with dorsomorphin co-treated with 4-(5-benzo(1,3)dioxol-5-yl-4-pyridin-2-yl-1H-imidazol-2-yl)benzamide] results in decreased expression of LEMD1 mRNA (PMID 27188386)
- [NOG protein co-treated with Panobinostat co-treated with dorsomorphin co-treated with 4-(5-benzo(1,3)dioxol-5-yl-4-pyridin-2-yl-1H-imidazol-2-yl)benzamide] results in decreased expression of LEMD1 mRNA (PMID 27188386)
- [NOG protein co-treated with Phenylmercuric Acetate co-treated with dorsomorphin co-treated with 4-(5-benzo(1,3)dioxol-5-yl-4-pyridin-2-yl-1H-imidazol-2-yl)benzamide] results in decreased expression of LEMD1 mRNA (PMID 27188386)
- [NOG protein co-treated with trichostatin A co-treated with dorsomorphin co-treated with 4-(5-benzo(1,3)dioxol-5-yl-4-pyridin-2-yl-1H-imidazol-2-yl)benzamide] results in decreased expression of LEMD1 mRNA (PMID 27188386)
- [NOG protein co-treated with Valproic Acid co-treated with dorsomorphin co-treated with 4-(5-benzo(1,3)dioxol-5-yl-4-pyridin-2-yl-1H-imidazol-2-yl)benzamide] results in decreased expression of LEMD1 mRNA (PMID 27188386)
- [NOG protein co-treated with Phenylmercuric Acetate co-treated with dorsomorphin co-treated with 4-(5-benzo(1,3)dioxol-5-yl-4-pyridin-2-yl-1H-imidazol-2-yl)benzamide] results in increased expression of LEPR mRNA (PMID 27188386)
- [NOG protein co-treated with Phenylmercuric Acetate co-treated with dorsomorphin co-treated with 4-(5-benzo(1,3)dioxol-5-yl-4-pyridin-2-yl-1H-imidazol-2-yl)benzamide] results in increased expression of LEPROT mRNA (PMID 27188386)
- [NOG protein co-treated with p-Chloromercuribenzoic Acid co-treated with dorsomorphin co-treated with 4-(5-benzo(1,3)dioxol-5-yl-4-pyridin-2-yl-1H-imidazol-2-yl)benzamide] results in decreased expression of LFNG mRNA (PMID 27188386)
- [NOG protein co-treated with Phenylmercuric Acetate co-treated with dorsomorphin co-treated with 4-(5-benzo(1,3)dioxol-5-yl-4-pyridin-2-yl-1H-imidazol-2-yl)benzamide] results in decreased expression of LFNG mRNA (PMID 27188386)
- [NOG protein co-treated with trichostatin A co-treated with dorsomorphin co-treated with 4-(5-benzo(1,3)dioxol-5-yl-4-pyridin-2-yl-1H-imidazol-2-yl)benzamide] results in decreased expression of LFNG mRNA (PMID 27188386)
- [NOG protein co-treated with Valproic Acid co-treated with dorsomorphin co-treated with 4-(5-benzo(1,3)dioxol-5-yl-4-pyridin-2-yl-1H-imidazol-2-yl)benzamide] results in decreased expression of LFNG mRNA (PMID 27188386)
- [NOG protein co-treated with Vorinostat co-treated with dorsomorphin co-treated with 4-(5-benzo(1,3)dioxol-5-yl-4-pyridin-2-yl-1H-imidazol-2-yl)benzamide] results in decreased expression of LFNG mRNA (PMID 27188386)
- [NOG protein co-treated with Panobinostat co-treated with dorsomorphin co-treated with 4-(5-benzo(1,3)dioxol-5-yl-4-pyridin-2-yl-1H-imidazol-2-yl)benzamide] results in increased expression of LGALS1 mRNA (PMID 27188386)
- [NOG protein co-treated with Phenylmercuric Acetate co-treated with dorsomorphin co-treated with 4-(5-benzo(1,3)dioxol-5-yl-4-pyridin-2-yl-1H-imidazol-2-yl)benzamide] results in decreased expression of LGALS1 mRNA (PMID 27188386)
- [NOG protein co-treated with trichostatin A co-treated with dorsomorphin co-treated with 4-(5-benzo(1,3)dioxol-5-yl-4-pyridin-2-yl-1H-imidazol-2-yl)benzamide] results in increased expression of LGALS1 mRNA (PMID 27188386)
- [NOG protein co-treated with Valproic Acid co-treated with dorsomorphin co-treated with 4-(5-benzo(1,3)dioxol-5-yl-4-pyridin-2-yl-1H-imidazol-2-yl)benzamide] results in increased expression of LGALS1 mRNA (PMID 27188386)
- [NOG protein co-treated with entinostat co-treated with dorsomorphin co-treated with 4-(5-benzo(1,3)dioxol-5-yl-4-pyridin-2-yl-1H-imidazol-2-yl)benzamide] results in increased expression of LGALS3 mRNA (PMID 27188386)
- [NOG protein co-treated with mercuric bromide co-treated with dorsomorphin co-treated with 4-(5-benzo(1,3)dioxol-5-yl-4-pyridin-2-yl-1H-imidazol-2-yl)benzamide] results in increased expression of LGALS3 mRNA (PMID 27188386)
- [NOG protein co-treated with Panobinostat co-treated with dorsomorphin co-treated with 4-(5-benzo(1,3)dioxol-5-yl-4-pyridin-2-yl-1H-imidazol-2-yl)benzamide] results in increased expression of LGALS3 mRNA (PMID 27188386)
- [NOG protein co-treated with Phenylmercuric Acetate co-treated with dorsomorphin co-treated with 4-(5-benzo(1,3)dioxol-5-yl-4-pyridin-2-yl-1H-imidazol-2-yl)benzamide] results in increased expression of LGALS3 mRNA (PMID 27188386)
- [NOG protein co-treated with trichostatin A co-treated with dorsomorphin co-treated with 4-(5-benzo(1,3)dioxol-5-yl-4-pyridin-2-yl-1H-imidazol-2-yl)benzamide] results in increased expression of LGALS3 mRNA (PMID 27188386)
- [NOG protein co-treated with Valproic Acid co-treated with dorsomorphin co-treated with 4-(5-benzo(1,3)dioxol-5-yl-4-pyridin-2-yl-1H-imidazol-2-yl)benzamide] results in increased expression of LGALS3 mRNA (PMID 27188386)
- [NOG protein co-treated with Vorinostat co-treated with dorsomorphin co-treated with 4-(5-benzo(1,3)dioxol-5-yl-4-pyridin-2-yl-1H-imidazol-2-yl)benzamide] results in increased expression of LGALS3 mRNA (PMID 27188386)
- [NOG protein co-treated with Valproic Acid co-treated with dorsomorphin co-treated with 4-(5-benzo(1,3)dioxol-5-yl-4-pyridin-2-yl-1H-imidazol-2-yl)benzamide] results in decreased expression of LGALS3BP mRNA (PMID 27188386)
- [NOG protein co-treated with mercuric bromide co-treated with dorsomorphin co-treated with 4-(5-benzo(1,3)dioxol-5-yl-4-pyridin-2-yl-1H-imidazol-2-yl)benzamide] results in increased expression of LGALS8 mRNA (PMID 27188386)
- [NOG protein co-treated with Phenylmercuric Acetate co-treated with dorsomorphin co-treated with 4-(5-benzo(1,3)dioxol-5-yl-4-pyridin-2-yl-1H-imidazol-2-yl)benzamide] results in increased expression of LGALS8 mRNA (PMID 27188386)
- [NOG protein co-treated with Valproic Acid co-treated with dorsomorphin co-treated with 4-(5-benzo(1,3)dioxol-5-yl-4-pyridin-2-yl-1H-imidazol-2-yl)benzamide] results in increased expression of LGALS8 mRNA (PMID 27188386)
- [NOG protein co-treated with Valproic Acid co-treated with dorsomorphin co-treated with 4-(5-benzo(1,3)dioxol-5-yl-4-pyridin-2-yl-1H-imidazol-2-yl)benzamide] results in decreased expression of LGI1 mRNA (PMID 27188386)
- [NOG protein co-treated with Phenylmercuric Acetate co-treated with dorsomorphin co-treated with 4-(5-benzo(1,3)dioxol-5-yl-4-pyridin-2-yl-1H-imidazol-2-yl)benzamide] results in decreased expression of LGR4 mRNA (PMID 27188386)
- [NOG protein co-treated with trichostatin A co-treated with dorsomorphin co-treated with 4-(5-benzo(1,3)dioxol-5-yl-4-pyridin-2-yl-1H-imidazol-2-yl)benzamide] results in decreased expression of LGR4 mRNA (PMID 27188386)
- [NOG protein co-treated with entinostat co-treated with dorsomorphin co-treated with 4-(5-benzo(1,3)dioxol-5-yl-4-pyridin-2-yl-1H-imidazol-2-yl)benzamide] results in decreased expression of LGR5 mRNA (PMID 27188386)
- [NOG protein co-treated with Valproic Acid co-treated with dorsomorphin co-treated with 4-(5-benzo(1,3)dioxol-5-yl-4-pyridin-2-yl-1H-imidazol-2-yl)benzamide] results in decreased expression of LGR5 mRNA (PMID 27188386)
- [NOG protein co-treated with mercuric bromide co-treated with dorsomorphin co-treated with 4-(5-benzo(1,3)dioxol-5-yl-4-pyridin-2-yl-1H-imidazol-2-yl)benzamide] results in decreased expression of LHFPL4 mRNA (PMID 27188386)
- [NOG protein co-treated with Phenylmercuric Acetate co-treated with dorsomorphin co-treated with 4-(5-benzo(1,3)dioxol-5-yl-4-pyridin-2-yl-1H-imidazol-2-yl)benzamide] results in decreased expression of LHFPL4 mRNA (PMID 27188386)
- [NOG protein co-treated with entinostat co-treated with dorsomorphin co-treated with 4-(5-benzo(1,3)dioxol-5-yl-4-pyridin-2-yl-1H-imidazol-2-yl)benzamide] results in increased expression of LHFPL6 mRNA (PMID 27188386)
- [NOG protein co-treated with mercuric bromide co-treated with dorsomorphin co-treated with 4-(5-benzo(1,3)dioxol-5-yl-4-pyridin-2-yl-1H-imidazol-2-yl)benzamide] results in increased expression of LHFPL6 mRNA (PMID 27188386)
- [NOG protein co-treated with Panobinostat co-treated with dorsomorphin co-treated with 4-(5-benzo(1,3)dioxol-5-yl-4-pyridin-2-yl-1H-imidazol-2-yl)benzamide] results in increased expression of LHFPL6 mRNA (PMID 27188386)
- [NOG protein co-treated with Phenylmercuric Acetate co-treated with dorsomorphin co-treated with 4-(5-benzo(1,3)dioxol-5-yl-4-pyridin-2-yl-1H-imidazol-2-yl)benzamide] results in increased expression of LHFPL6 mRNA (PMID 27188386)
- [NOG protein co-treated with trichostatin A co-treated with dorsomorphin co-treated with 4-(5-benzo(1,3)dioxol-5-yl-4-pyridin-2-yl-1H-imidazol-2-yl)benzamide] results in increased expression of LHFPL6 mRNA (PMID 27188386)
- [NOG protein co-treated with Valproic Acid co-treated with dorsomorphin co-treated with 4-(5-benzo(1,3)dioxol-5-yl-4-pyridin-2-yl-1H-imidazol-2-yl)benzamide] results in increased expression of LHFPL6 mRNA (PMID 27188386)
- [NOG protein co-treated with belinostat co-treated with dorsomorphin co-treated with 4-(5-benzo(1,3)dioxol-5-yl-4-pyridin-2-yl-1H-imidazol-2-yl)benzamide] results in decreased expression of LHX2 mRNA (PMID 27188386)
- [NOG protein co-treated with entinostat co-treated with dorsomorphin co-treated with 4-(5-benzo(1,3)dioxol-5-yl-4-pyridin-2-yl-1H-imidazol-2-yl)benzamide] results in decreased expression of LHX2 mRNA (PMID 27188386)
- [NOG protein co-treated with Panobinostat co-treated with dorsomorphin co-treated with 4-(5-benzo(1,3)dioxol-5-yl-4-pyridin-2-yl-1H-imidazol-2-yl)benzamide] results in decreased expression of LHX2 mRNA (PMID 27188386)
- [NOG protein co-treated with Phenylmercuric Acetate co-treated with dorsomorphin co-treated with 4-(5-benzo(1,3)dioxol-5-yl-4-pyridin-2-yl-1H-imidazol-2-yl)benzamide] results in decreased expression of LHX2 mRNA (PMID 27188386)
- [NOG protein co-treated with trichostatin A co-treated with dorsomorphin co-treated with 4-(5-benzo(1,3)dioxol-5-yl-4-pyridin-2-yl-1H-imidazol-2-yl)benzamide] results in decreased expression of LHX2 mRNA (PMID 27188386)
- [NOG protein co-treated with Valproic Acid co-treated with dorsomorphin co-treated with 4-(5-benzo(1,3)dioxol-5-yl-4-pyridin-2-yl-1H-imidazol-2-yl)benzamide] results in decreased expression of LHX2 mRNA (PMID 27188386)
- [NOG protein co-treated with Vorinostat co-treated with dorsomorphin co-treated with 4-(5-benzo(1,3)dioxol-5-yl-4-pyridin-2-yl-1H-imidazol-2-yl)benzamide] results in decreased expression of LHX2 mRNA (PMID 27188386)
- [NOG protein co-treated with belinostat co-treated with dorsomorphin co-treated with 4-(5-benzo(1,3)dioxol-5-yl-4-pyridin-2-yl-1H-imidazol-2-yl)benzamide] results in increased expression of LHX8 mRNA (PMID 27188386)
- [NOG protein co-treated with entinostat co-treated with dorsomorphin co-treated with 4-(5-benzo(1,3)dioxol-5-yl-4-pyridin-2-yl-1H-imidazol-2-yl)benzamide] results in increased expression of LHX8 mRNA (PMID 27188386)
- [NOG protein co-treated with mercuric bromide co-treated with dorsomorphin co-treated with 4-(5-benzo(1,3)dioxol-5-yl-4-pyridin-2-yl-1H-imidazol-2-yl)benzamide] results in increased expression of LHX8 mRNA (PMID 27188386)
- [NOG protein co-treated with Panobinostat co-treated with dorsomorphin co-treated with 4-(5-benzo(1,3)dioxol-5-yl-4-pyridin-2-yl-1H-imidazol-2-yl)benzamide] results in increased expression of LHX8 mRNA (PMID 27188386)
- [NOG protein co-treated with p-Chloromercuribenzoic Acid co-treated with dorsomorphin co-treated with 4-(5-benzo(1,3)dioxol-5-yl-4-pyridin-2-yl-1H-imidazol-2-yl)benzamide] results in increased expression of LHX8 mRNA (PMID 27188386)
- [NOG protein co-treated with trichostatin A co-treated with dorsomorphin co-treated with 4-(5-benzo(1,3)dioxol-5-yl-4-pyridin-2-yl-1H-imidazol-2-yl)benzamide] results in increased expression of LHX8 mRNA (PMID 27188386)
- [NOG protein co-treated with Valproic Acid co-treated with dorsomorphin co-treated with 4-(5-benzo(1,3)dioxol-5-yl-4-pyridin-2-yl-1H-imidazol-2-yl)benzamide] results in increased expression of LHX8 mRNA (PMID 27188386)
- [NOG protein co-treated with Phenylmercuric Acetate co-treated with dorsomorphin co-treated with 4-(5-benzo(1,3)dioxol-5-yl-4-pyridin-2-yl-1H-imidazol-2-yl)benzamide] results in decreased expression of LHX9 mRNA (PMID 27188386)
- [NOG protein co-treated with belinostat co-treated with dorsomorphin co-treated with 4-(5-benzo(1,3)dioxol-5-yl-4-pyridin-2-yl-1H-imidazol-2-yl)benzamide] results in increased expression of LIFR mRNA (PMID 27188386)
- [NOG protein co-treated with entinostat co-treated with dorsomorphin co-treated with 4-(5-benzo(1,3)dioxol-5-yl-4-pyridin-2-yl-1H-imidazol-2-yl)benzamide] results in increased expression of LIFR mRNA (PMID 27188386)
- [NOG protein co-treated with mercuric bromide co-treated with dorsomorphin co-treated with 4-(5-benzo(1,3)dioxol-5-yl-4-pyridin-2-yl-1H-imidazol-2-yl)benzamide] results in increased expression of LIFR mRNA (PMID 27188386)
- [NOG protein co-treated with methylmercuric chloride co-treated with dorsomorphin co-treated with 4-(5-benzo(1,3)dioxol-5-yl-4-pyridin-2-yl-1H-imidazol-2-yl)benzamide] results in increased expression of LIFR mRNA (PMID 27188386)
- [NOG protein co-treated with Panobinostat co-treated with dorsomorphin co-treated with 4-(5-benzo(1,3)dioxol-5-yl-4-pyridin-2-yl-1H-imidazol-2-yl)benzamide] results in increased expression of LIFR mRNA (PMID 27188386)
- [NOG protein co-treated with p-Chloromercuribenzoic Acid co-treated with dorsomorphin co-treated with 4-(5-benzo(1,3)dioxol-5-yl-4-pyridin-2-yl-1H-imidazol-2-yl)benzamide] results in increased expression of LIFR mRNA (PMID 27188386)
- [NOG protein co-treated with Phenylmercuric Acetate co-treated with dorsomorphin co-treated with 4-(5-benzo(1,3)dioxol-5-yl-4-pyridin-2-yl-1H-imidazol-2-yl)benzamide] results in increased expression of LIFR mRNA (PMID 27188386)
- [NOG protein co-treated with trichostatin A co-treated with dorsomorphin co-treated with 4-(5-benzo(1,3)dioxol-5-yl-4-pyridin-2-yl-1H-imidazol-2-yl)benzamide] results in increased expression of LIFR mRNA (PMID 27188386)
- [NOG protein co-treated with Valproic Acid co-treated with dorsomorphin co-treated with 4-(5-benzo(1,3)dioxol-5-yl-4-pyridin-2-yl-1H-imidazol-2-yl)benzamide] results in increased expression of LIFR mRNA (PMID 27188386)
- [NOG protein co-treated with Valproic Acid co-treated with dorsomorphin co-treated with 4-(5-benzo(1,3)dioxol-5-yl-4-pyridin-2-yl-1H-imidazol-2-yl)benzamide] results in decreased expression of LIG3 mRNA (PMID 27188386)
- [NOG protein co-treated with Phenylmercuric Acetate co-treated with dorsomorphin co-treated with 4-(5-benzo(1,3)dioxol-5-yl-4-pyridin-2-yl-1H-imidazol-2-yl)benzamide] results in increased expression of LIG4 mRNA (PMID 27188386)
- [NOG protein co-treated with entinostat co-treated with dorsomorphin co-treated with 4-(5-benzo(1,3)dioxol-5-yl-4-pyridin-2-yl-1H-imidazol-2-yl)benzamide] results in decreased expression of LIM2 mRNA (PMID 27188386)
- [NOG protein co-treated with mercuric bromide co-treated with dorsomorphin co-treated with 4-(5-benzo(1,3)dioxol-5-yl-4-pyridin-2-yl-1H-imidazol-2-yl)benzamide] results in decreased expression of LIM2 mRNA (PMID 27188386)
- [NOG protein co-treated with Panobinostat co-treated with dorsomorphin co-treated with 4-(5-benzo(1,3)dioxol-5-yl-4-pyridin-2-yl-1H-imidazol-2-yl)benzamide] results in decreased expression of LIM2 mRNA (PMID 27188386)
- [NOG protein co-treated with Phenylmercuric Acetate co-treated with dorsomorphin co-treated with 4-(5-benzo(1,3)dioxol-5-yl-4-pyridin-2-yl-1H-imidazol-2-yl)benzamide] results in decreased expression of LIM2 mRNA (PMID 27188386)
- [NOG protein co-treated with trichostatin A co-treated with dorsomorphin co-treated with 4-(5-benzo(1,3)dioxol-5-yl-4-pyridin-2-yl-1H-imidazol-2-yl)benzamide] results in decreased expression of LIM2 mRNA (PMID 27188386)
- [NOG protein co-treated with Valproic Acid co-treated with dorsomorphin co-treated with 4-(5-benzo(1,3)dioxol-5-yl-4-pyridin-2-yl-1H-imidazol-2-yl)benzamide] results in decreased expression of LIM2 mRNA (PMID 27188386)
- [NOG protein co-treated with Vorinostat co-treated with dorsomorphin co-treated with 4-(5-benzo(1,3)dioxol-5-yl-4-pyridin-2-yl-1H-imidazol-2-yl)benzamide] results in decreased expression of LIM2 mRNA (PMID 27188386)
- [NOG protein co-treated with Phenylmercuric Acetate co-treated with dorsomorphin co-treated with 4-(5-benzo(1,3)dioxol-5-yl-4-pyridin-2-yl-1H-imidazol-2-yl)benzamide] results in increased expression of LIMA1 mRNA (PMID 27188386)
- [NOG protein co-treated with trichostatin A co-treated with dorsomorphin co-treated with 4-(5-benzo(1,3)dioxol-5-yl-4-pyridin-2-yl-1H-imidazol-2-yl)benzamide] results in increased expression of LIMA1 mRNA (PMID 27188386)
- [NOG protein co-treated with belinostat co-treated with dorsomorphin co-treated with 4-(5-benzo(1,3)dioxol-5-yl-4-pyridin-2-yl-1H-imidazol-2-yl)benzamide] results in decreased expression of LIMCH1 mRNA (PMID 27188386)
- [NOG protein co-treated with mercuric bromide co-treated with dorsomorphin co-treated with 4-(5-benzo(1,3)dioxol-5-yl-4-pyridin-2-yl-1H-imidazol-2-yl)benzamide] results in increased expression of LIMCH1 mRNA (PMID 27188386)
- [NOG protein co-treated with Panobinostat co-treated with dorsomorphin co-treated with 4-(5-benzo(1,3)dioxol-5-yl-4-pyridin-2-yl-1H-imidazol-2-yl)benzamide] results in decreased expression of LIMCH1 mRNA (PMID 27188386)
- [NOG protein co-treated with Phenylmercuric Acetate co-treated with dorsomorphin co-treated with 4-(5-benzo(1,3)dioxol-5-yl-4-pyridin-2-yl-1H-imidazol-2-yl)benzamide] results in increased expression of LIMCH1 mRNA (PMID 27188386)
- [NOG protein co-treated with Valproic Acid co-treated with dorsomorphin co-treated with 4-(5-benzo(1,3)dioxol-5-yl-4-pyridin-2-yl-1H-imidazol-2-yl)benzamide] results in increased expression of LIMCH1 mRNA (PMID 27188386)
- [NOG protein co-treated with Phenylmercuric Acetate co-treated with dorsomorphin co-treated with 4-(5-benzo(1,3)dioxol-5-yl-4-pyridin-2-yl-1H-imidazol-2-yl)benzamide] results in decreased expression of LIN7A mRNA (PMID 27188386)
- [NOG protein co-treated with entinostat co-treated with dorsomorphin co-treated with 4-(5-benzo(1,3)dioxol-5-yl-4-pyridin-2-yl-1H-imidazol-2-yl)benzamide] results in increased expression of LINC00173 mRNA (PMID 27188386)
- [NOG protein co-treated with Phenylmercuric Acetate co-treated with dorsomorphin co-treated with 4-(5-benzo(1,3)dioxol-5-yl-4-pyridin-2-yl-1H-imidazol-2-yl)benzamide] results in increased expression of LINC00261 mRNA (PMID 27188386)
- [NOG protein co-treated with p-Chloromercuribenzoic Acid co-treated with dorsomorphin co-treated with 4-(5-benzo(1,3)dioxol-5-yl-4-pyridin-2-yl-1H-imidazol-2-yl)benzamide] results in increased expression of LINC00304 mRNA (PMID 27188386)
- [NOG protein co-treated with Valproic Acid co-treated with dorsomorphin co-treated with 4-(5-benzo(1,3)dioxol-5-yl-4-pyridin-2-yl-1H-imidazol-2-yl)benzamide] results in increased expression of LINC00342 mRNA (PMID 27188386)
- [NOG protein co-treated with trichostatin A co-treated with dorsomorphin co-treated with 4-(5-benzo(1,3)dioxol-5-yl-4-pyridin-2-yl-1H-imidazol-2-yl)benzamide] results in decreased expression of LINC00467 mRNA (PMID 27188386)
- [NOG protein co-treated with Panobinostat co-treated with dorsomorphin co-treated with 4-(5-benzo(1,3)dioxol-5-yl-4-pyridin-2-yl-1H-imidazol-2-yl)benzamide] results in increased expression of LINC00472 mRNA (PMID 27188386)
- [NOG protein co-treated with Phenylmercuric Acetate co-treated with dorsomorphin co-treated with 4-(5-benzo(1,3)dioxol-5-yl-4-pyridin-2-yl-1H-imidazol-2-yl)benzamide] results in increased expression of LINC00472 mRNA (PMID 27188386)
- [NOG protein co-treated with Valproic Acid co-treated with dorsomorphin co-treated with 4-(5-benzo(1,3)dioxol-5-yl-4-pyridin-2-yl-1H-imidazol-2-yl)benzamide] results in increased expression of LINC00472 mRNA (PMID 27188386)
- [NOG protein co-treated with belinostat co-treated with dorsomorphin co-treated with 4-(5-benzo(1,3)dioxol-5-yl-4-pyridin-2-yl-1H-imidazol-2-yl)benzamide] results in increased expression of LINC00491 mRNA (PMID 27188386)
- [NOG protein co-treated with entinostat co-treated with dorsomorphin co-treated with 4-(5-benzo(1,3)dioxol-5-yl-4-pyridin-2-yl-1H-imidazol-2-yl)benzamide] results in increased expression of LINC00491 mRNA (PMID 27188386)
- [NOG protein co-treated with Panobinostat co-treated with dorsomorphin co-treated with 4-(5-benzo(1,3)dioxol-5-yl-4-pyridin-2-yl-1H-imidazol-2-yl)benzamide] results in increased expression of LINC00491 mRNA (PMID 27188386)
- [NOG protein co-treated with Valproic Acid co-treated with dorsomorphin co-treated with 4-(5-benzo(1,3)dioxol-5-yl-4-pyridin-2-yl-1H-imidazol-2-yl)benzamide] results in increased expression of LINC00491 mRNA (PMID 27188386)
- [NOG protein co-treated with Vorinostat co-treated with dorsomorphin co-treated with 4-(5-benzo(1,3)dioxol-5-yl-4-pyridin-2-yl-1H-imidazol-2-yl)benzamide] results in increased expression of LINC00491 mRNA (PMID 27188386)
- [NOG protein co-treated with entinostat co-treated with dorsomorphin co-treated with 4-(5-benzo(1,3)dioxol-5-yl-4-pyridin-2-yl-1H-imidazol-2-yl)benzamide] results in decreased expression of LINC00515 mRNA (PMID 27188386)
- [NOG protein co-treated with Panobinostat co-treated with dorsomorphin co-treated with 4-(5-benzo(1,3)dioxol-5-yl-4-pyridin-2-yl-1H-imidazol-2-yl)benzamide] results in decreased expression of LINC00515 mRNA (PMID 27188386)
- [NOG protein co-treated with Phenylmercuric Acetate co-treated with dorsomorphin co-treated with 4-(5-benzo(1,3)dioxol-5-yl-4-pyridin-2-yl-1H-imidazol-2-yl)benzamide] results in decreased expression of LINC00515 mRNA (PMID 27188386)
- [NOG protein co-treated with trichostatin A co-treated with dorsomorphin co-treated with 4-(5-benzo(1,3)dioxol-5-yl-4-pyridin-2-yl-1H-imidazol-2-yl)benzamide] results in decreased expression of LINC00515 mRNA (PMID 27188386)
- [NOG protein co-treated with Valproic Acid co-treated with dorsomorphin co-treated with 4-(5-benzo(1,3)dioxol-5-yl-4-pyridin-2-yl-1H-imidazol-2-yl)benzamide] results in decreased expression of LINC00515 mRNA (PMID 27188386)
- [NOG protein co-treated with Phenylmercuric Acetate co-treated with dorsomorphin co-treated with 4-(5-benzo(1,3)dioxol-5-yl-4-pyridin-2-yl-1H-imidazol-2-yl)benzamide] results in decreased expression of LINC00526 mRNA (PMID 27188386)
- [NOG protein co-treated with Valproic Acid co-treated with dorsomorphin co-treated with 4-(5-benzo(1,3)dioxol-5-yl-4-pyridin-2-yl-1H-imidazol-2-yl)benzamide] results in increased expression of LINC00537 mRNA (PMID 27188386)
- [NOG protein co-treated with Valproic Acid co-treated with dorsomorphin co-treated with 4-(5-benzo(1,3)dioxol-5-yl-4-pyridin-2-yl-1H-imidazol-2-yl)benzamide] results in increased expression of LINC00540 mRNA (PMID 27188386)
- [NOG protein co-treated with Phenylmercuric Acetate co-treated with dorsomorphin co-treated with 4-(5-benzo(1,3)dioxol-5-yl-4-pyridin-2-yl-1H-imidazol-2-yl)benzamide] results in increased expression of LINC00597 mRNA (PMID 27188386)
- [NOG protein co-treated with Valproic Acid co-treated with dorsomorphin co-treated with 4-(5-benzo(1,3)dioxol-5-yl-4-pyridin-2-yl-1H-imidazol-2-yl)benzamide] results in increased expression of LINC00597 mRNA (PMID 27188386)
- [NOG protein co-treated with Phenylmercuric Acetate co-treated with dorsomorphin co-treated with 4-(5-benzo(1,3)dioxol-5-yl-4-pyridin-2-yl-1H-imidazol-2-yl)benzamide] results in decreased expression of LINC00623 mRNA (PMID 27188386)
- [NOG protein co-treated with trichostatin A co-treated with dorsomorphin co-treated with 4-(5-benzo(1,3)dioxol-5-yl-4-pyridin-2-yl-1H-imidazol-2-yl)benzamide] results in decreased expression of LINC00623 mRNA (PMID 27188386)
- [NOG protein co-treated with Valproic Acid co-treated with dorsomorphin co-treated with 4-(5-benzo(1,3)dioxol-5-yl-4-pyridin-2-yl-1H-imidazol-2-yl)benzamide] results in decreased expression of LINC00623 mRNA (PMID 27188386)
- [NOG protein co-treated with Valproic Acid co-treated with dorsomorphin co-treated with 4-(5-benzo(1,3)dioxol-5-yl-4-pyridin-2-yl-1H-imidazol-2-yl)benzamide] results in increased expression of LINC00632 mRNA (PMID 27188386)
- [NOG protein co-treated with Valproic Acid co-treated with dorsomorphin co-treated with 4-(5-benzo(1,3)dioxol-5-yl-4-pyridin-2-yl-1H-imidazol-2-yl)benzamide] results in increased expression of LINC00645 mRNA (PMID 27188386)
- [NOG protein co-treated with entinostat co-treated with dorsomorphin co-treated with 4-(5-benzo(1,3)dioxol-5-yl-4-pyridin-2-yl-1H-imidazol-2-yl)benzamide] results in decreased expression of LINC00648 mRNA (PMID 27188386)
- [NOG protein co-treated with mercuric bromide co-treated with dorsomorphin co-treated with 4-(5-benzo(1,3)dioxol-5-yl-4-pyridin-2-yl-1H-imidazol-2-yl)benzamide] results in decreased expression of LINC00648 mRNA (PMID 27188386)
- [NOG protein co-treated with p-Chloromercuribenzoic Acid co-treated with dorsomorphin co-treated with 4-(5-benzo(1,3)dioxol-5-yl-4-pyridin-2-yl-1H-imidazol-2-yl)benzamide] results in decreased expression of LINC00648 mRNA (PMID 27188386)
- [NOG protein co-treated with Vorinostat co-treated with dorsomorphin co-treated with 4-(5-benzo(1,3)dioxol-5-yl-4-pyridin-2-yl-1H-imidazol-2-yl)benzamide] results in increased expression of LINC00648 mRNA (PMID 27188386)
- [NOG protein co-treated with Valproic Acid co-treated with dorsomorphin co-treated with 4-(5-benzo(1,3)dioxol-5-yl-4-pyridin-2-yl-1H-imidazol-2-yl)benzamide] results in increased expression of LINC00662 mRNA (PMID 27188386)
- [NOG protein co-treated with Phenylmercuric Acetate co-treated with dorsomorphin co-treated with 4-(5-benzo(1,3)dioxol-5-yl-4-pyridin-2-yl-1H-imidazol-2-yl)benzamide] results in decreased expression of LINC00663 mRNA (PMID 27188386)
- [NOG protein co-treated with Valproic Acid co-treated with dorsomorphin co-treated with 4-(5-benzo(1,3)dioxol-5-yl-4-pyridin-2-yl-1H-imidazol-2-yl)benzamide] results in decreased expression of LINC00663 mRNA (PMID 27188386)
- [NOG protein co-treated with p-Chloromercuribenzoic Acid co-treated with dorsomorphin co-treated with 4-(5-benzo(1,3)dioxol-5-yl-4-pyridin-2-yl-1H-imidazol-2-yl)benzamide] results in decreased expression of LINC00664 mRNA (PMID 27188386)
- [NOG protein co-treated with Phenylmercuric Acetate co-treated with dorsomorphin co-treated with 4-(5-benzo(1,3)dioxol-5-yl-4-pyridin-2-yl-1H-imidazol-2-yl)benzamide] results in decreased expression of LINC00664 mRNA (PMID 27188386)
